cyanocobalamin reductase (cyanide-eliminating) / alkylcobalamin dealkylase
KEGG ortholog K14618
Symbol: MMACHC
EC: 1.16.1.6, 2.5.1.151

## Pathways
* Vitamin digestion and absorption (map04977)
* Cobalamin transport and metabolism (map04980)

## Diseases
* Methylmalonic aciduria and homocystinuria (H02221)

## Functional classification
* Enzymes > 1. Oxidoreductases > 1.16  Oxidizing metal ions > 1.16.1  With NAD+ or NADP+ as acceptor > 1.16.1.6  cyanocobalamin reductase
* Enzymes > 2. Transferases > 2.5  Transferring alkyl or aryl groups, other than methyl groups > 2.5.1  Transferring alkyl or aryl groups, other than methyl groups (only sub-subclass identified to date) > 2.5.1.151  alkylcobalamin dealkylase

## Genes in model organisms
* Homo sapiens (human): MMACHC
* Mus musculus (house mouse): Mmachc
* Caenorhabditis elegans (nematode): cblc-1
* Rattus norvegicus (rat): Mmachc
* Danio rerio (zebrafish): mmachc

## Cross-references
* GO: 0033787

## References
* Kim J et al. A human vitamin B12 trafficking protein uses glutathione transferase activity for processing alkylcobalamins. J Biol Chem 284:33418-24 (2009) doi:10.1074/jbc.M109.057877
* Green R. Ins and outs of cellular cobalamin transport. Blood 115:1476-7 (2010) doi:10.1182/blood-2009-12-254037
